T-box(Phe) regulon
Lactobacillus brevis ATCC 367, RegPrecise 3

Biological process: Amino acid metabolism
Effector: Phe-tRNA
Regulator family: RF00230
Regulog: T-box(Phe) - Lactobacillaceae
Regulator type: RNA regulatory element
Size: 2 genes in 1 operons
Method: comparative genomics reconstruction; positions are relative to the first gene's start codon

Regulated operons:
- pheS-pheT. Element: GTTAAAAACGATGAT... at -291 (score 83). Genes: pheS (LVIS_1010): Phenylalanyl-tRNA synthetase alpha chain (EC 6.1.1.20); pheT (LVIS_1009): Phenylalanyl-tRNA synthetase beta chain (EC 6.1.1.20).
